Increased, Population
Key event 1164, AOP-Wiki

Level of organisation: Population
Component: object population of organisms (PCO:0000001), action increased
Upstream events: Increased, Reproductive Success

Part of:
- 5-hydroxytryptamine transporter (5-HTT) inhibition leading to population increase (AOP 195, as adverse outcome)
- 5-hydroxytryptamine transporter inhibition leading to increased reproductive success and population increase (AOP 204, as adverse outcome)